Left side:
- N(6)-(1-deoxy-beta-D-fructopyranos-1-yl)-L-lysine [N6-(1-deoxy-β-D-fructopyranos-1-yl)-L-lysinium(1+)]: CHEBI:228168; formula C12H25N2O7, charge 1; SMILES [NH3+][C@@H](CCCC[NH2+]C[C@@]1(O)OC[C@@H](O)[C@@H](O)[C@@H]1O)C(=O)[O-]
- O2 [dioxygen]: CHEBI:15379; formula O2, charge 0; SMILES O=O
- H2O [water]: CHEBI:15377; formula H2O, charge 0; SMILES O
Right side:
- (1-deoxy-D-fructos-1-yl)amine [(1-deoxy-D-fructos-1-yl)amine(1+)]: CHEBI:228165; formula C6H14NO5, charge 1; SMILES [NH3+]CC(=O)[C@@H](O)[C@H](O)[C@H](O)CO
- (S)-2-amino-6-oxohexanoate [L-allysine zwitterion]: CHEBI:58321; formula C6H11NO3, charge 0; SMILES [NH3+][C@@H](CCCC=O)C(=O)[O-]
- H2O2 [hydrogen peroxide]: CHEBI:16240; formula H2O2, charge 0; SMILES OO
Reaction SMILES (left to right): [NH3+][C@@H](CCCC[NH2+]C[C@@]1(O)OC[C@@H](O)[C@@H](O)[C@@H]1O)C(=O)[O-].O=O.[H]O[H]>>[NH3+]CC(=O)[C@@H](O)[C@H](O)[C@H](O)CO.[H]C(=O)CCC[C@H]([NH3+])C(=O)[O-].[H]OO[H]
Status: approved, chemically balanced.

Literature: PMID:7814378, PMID:8955117

These participants make up RHEA:77895: N(6)-(1-deoxy-beta-D-fructopyranos-1-yl)-L-lysine + O2 + H2O = (1-deoxy-D-fructos-1-yl)amine + (S)-2-amino-6-oxohexanoate + H2O2
Cross-references: MetaCyc RXN-22794
Specific form of: an N-(1-deoxy-beta-D-fructopyranos-1-yl)amine + O2 + H2O = (1-deoxy-D-fructos-1-yl)amine + an aldehyde + H2O2 (RHEA:77879)
